Organism: Penicillium roqueforti CECT 2905
Core enzymes: NR-PKS, TC (Pyr4), PT (UbiA)

Genes, in cluster order
- adrA (ART41207.1): cytochrome P450 monooxygenase AdrA
- adrC (ART41208.1): ABC transporter AdrC
- adrD (ART41209.1): polyketide synthase AdrD
- adrE (ART41210.1): ketoreductase AdrE
- adrF (ART41211.1): short-chain dehydrogenase/reductase AdrF
- adrG (ART41212.1): UbiA-like prenyltransferase AdrG
- adrH (ART41213.1): FAD-dependent monooxygenase AdrH
- adrI (ART41214.1): terpene cyclase AdrI
- adrJ (ART41215.1): acetyltransferase AdrJ
- adrK (ART41216.1): methyltransferase AdrK

References: PMID 28529508, doi:10.3389/fmicb.2017.00813

The cluster makes andrastin A (FunBGCs FBGC00110).